Pathway figure: Hippo signaling: bridging the gap between cancer and neurodegenerative disorders
Paper: Hippo signaling: bridging the gap between cancer and neurodegenerative disorders. Neha Gogia, et al. Neural Regen Res. 2021 Apr;16(4):643-652. PMC8067938, F5

Caption: Hippo pathway members’ aberrant expression leads to neurodegenerative disorders.Activation of Hippo signaling via upregulation of KIBRA/WWC1, Hippo (Hpo)/MST1/2, Warts (Wts)/LATS1/2, and downregulation of Yorkie (Yki)/YAP and Scalloped (Sd)/TEAD cause(s) various neurodegenerative disorders. The red arrows mark the association of Hippo target(s) with specific neurodegenerative disorders. AD: Alzheimer’s disease; ALS: amyloid lateral sclerosis; HD: Huntington’s disease; PD: Parkinson’s disease; SMA: spinal muscular atrophy.
